Pathway figure: Survival genes through both an NFKB pathway, as well as through an alternate mechanism
Paper: Interleukin-3, but not granulocyte–macrophage colony-stimulating factor and interleukin-5, inhibits apoptosis of human basophils through phosphatidylinositol 3-kinase: requirement of NF-κB-dependent and -independent pathways. Xueyan Zheng, et al. Immunology. 2002 Nov;107(3):306-315. PMC1782810, F8
Automatic matches of the figure's words to Homo sapiens gene names (unchecked): IL3, NFKB1, PIK3CA, PIK3R3, PIK3R6, PIK3R4, CD69, PIK3CD, PIK3R5, PIK3CG, PIK3CB

Caption: A schema presenting our hypothesis that interleukin-3 (IL-3) inactivates phosphatidylinositol 3-kinase (PI3-K), initiating signalling cascades that lead to the generation of survival genes through both an NF-κB pathway, as well as through an alternate mechanism. In summary, we demonstrated that the in vitro spontaneous rate of apoptosis of human basophils is higher than that of eosinophils, and that IL-3 inhibits basophil apoptosis as well as up-regulating basophil CD69 surface expression via a PI3-K-dependent mechanism(s) that entails new RNA and protein synthesis, partially via NF-κB signalling. As basophils are active participants in allergic reactions, and IL-3 is one of the most abundant proinflammatory cytokines in the secretions from allergic tissue, IL-3-mediated inhibition of basophil apoptosis may exacerbate the inflammation associated with allergic disorders.
